Signed signalling graph, receptors to effectors. Organism: Homo sapiens.

- DEPTOR inhibits (-) MTOR MLST8; MTOR RPTOR; MTOR TELO2 TTI1
- PTEN inhibits (-) 1-phosphatidyl-1D-myo-inositol 3,4,5-trisphosphate
- adenosine 5'-monophosphate activates (+) PRKAA1
- DDIT4 activates (+) TSC1 107080638
- TNF activates (+) TNFRSF1A
- TNFRSF1A activates (+) IKBKB
- IKBKB inhibits (-) TSC1 107080638
- RPS6KB1 (any of RPS6KB1, RPS6KB2) inhibits (-) IRS1
- RNF152 inhibits (-) RRAGB RRAGD
- SKP2 inhibits (-) RRAGB RRAGD
- L-leucine inhibits (-) SESN2
- SESN2 inhibits (-) MIOS
- MIOS (any of MIOS, SEC13, WDR59, SEH1L, WDR24) inhibits (-) NPRL2
- NPRL2 (any of NPRL2, NPRL3, DEPDC5) inhibits (-) RRAGB RRAGD
- ATP6V1G3 (any of ATP6V1G3, ATP6V1C2, ATP6V1D, ATP6V1H, ATP6V1A, ATP6V1B1, ATP6V1B2, ATP6V1C1, ATP6V1E1, ATP6V1G2, ATP6V1E2, ATP6V1F, ATP6V1G1) activates (+) LAMTOR5
- SLC38A9 activates (+) LAMTOR5
- LAMTOR5 (any of LAMTOR5, LAMTOR2, LAMTOR4, LAMTOR1, LAMTOR3) activates (+) RRAGB RRAGD
- IGF1 (any of IGF1, INS) activates (+) IGF1R
- GRB10 inhibits (-) IGF1R
- IGF1R (any of IGF1R, INSR) activates (+) GRB2; IRS1
- IRS1 activates (+) PIK3R5
- PIK3R5 (any of PIK3R5, PIK3CA, PIK3CB, PIK3CD, PIK3CG, PIK3R1, PIK3R2, PIK3R3) activates (+) 1-phosphatidyl-1D-myo-inositol 3,4,5-trisphosphate
- 1-phosphatidyl-1D-myo-inositol 3,4,5-trisphosphate activates (+) PDPK1
- PDPK1 activates (+) AKT3
- GRB2 activates (+) SOS1
- SOS1 (any of SOS1, SOS2) activates (+) HRAS
- HRAS (any of HRAS, KRAS, NRAS) activates (+) RAF1
- RAF1 (any of RAF1, BRAF) activates (+) MAP2K1
- MAP2K1 (any of MAP2K1, MAP2K2) activates (+) MAPK1
- MAPK1 (any of MAPK1, MAPK3) activates (+) RPS6KA6
- MAPK1 (any of MAPK1, MAPK3) inhibits (-) TSC1 107080638
- RPS6KA6 (any of RPS6KA6, RPS6KA1, RPS6KA2, RPS6KA3) inhibits (-) TSC1 107080638
- FLCN FNIP2 (any of FLCN, FNIP2, FNIP1) activates (+) RRAGB RRAGD
- RRAGB RRAGD (any of RRAGB, RRAGA, RRAGD, RRAGC) activates (+) MTOR MLST8; MTOR RPTOR; MTOR TELO2 TTI1
- WNT16 (any of WNT16, WNT4, WNT1, WNT2, WNT3, WNT5A, WNT6, WNT7A, WNT7B, WNT8A, WNT8B, WNT10B, WNT11, WNT2B, WNT9A, WNT9B, WNT10A, WNT5B, WNT3A) activates (+) FZD10 LRP6
- FZD10 LRP6 (any of FZD10, FZD2, FZD5, FZD3, FZD1, FZD4, FZD6, FZD7, FZD8, FZD9, LRP6, LRP5) activates (+) DVL1
- DVL1 (any of DVL1, DVL2, DVL3) inhibits (-) GSK3B
- GSK3B activates (+) TSC1 107080638
- STK11 STRADB (any of STK11, STRADB, STRADA) activates (+) PRKAA1
- STK11 CAB39 (any of STK11, CAB39, CAB39L) activates (+) PRKAA1
- PRKAA1 (any of PRKAA1, PRKAA2) activates (+) TSC1 107080638
- CHUK activates (+) AKT1S1; MTOR MLST8; MTOR RICTOR; MTOR TELO2 TTI1
- DEPTOR inhibits (-) MTOR MLST8; MTOR RICTOR; MTOR TELO2 TTI1
- MTOR TELO2 TTI1 activates (+) AKT3
- MTOR RICTOR activates (+) AKT3
- MTOR MLST8 activates (+) AKT3
- AKT3 (any of AKT3, AKT1, AKT2) activates (+) CHUK
- AKT3 (any of AKT3, AKT1, AKT2) inhibits (-) TSC1 107080638; AKT1S1
- TSC1 107080638 (any of TSC1, TSC2, TBC1D7-LOC100130357, TBC1D7) inhibits (-) RHEB
- RHEB activates (+) AKT1S1
- AKT1S1 activates (+) MTOR MLST8; MTOR RPTOR; MTOR TELO2 TTI1
- AKT1S1 inhibits (-) MTOR MLST8; MTOR RPTOR; MTOR TELO2 TTI1
- MTOR TELO2 TTI1 activates (+) EIF4EBP1; RPS6KB1
- MTOR RPTOR activates (+) EIF4EBP1; RPS6KB1
- MTOR MLST8 activates (+) EIF4EBP1; RPS6KB1
- RPS6KB1 (any of RPS6KB1, RPS6KB2) activates (+) RPS6; EIF4B
- RPS6KB1 (any of RPS6KB1, RPS6KB2) inhibits (-) DEPTOR
- EIF4B activates (+) Initiation factor
- EIF4EBP1 inhibits (-) EIF4E
- EIF4E (any of EIF4E, EIF4E1B, EIF4E2) activates (+) Initiation factor

Genes (140): AKT1, AKT1S1, AKT2, AKT3, ATP6V1A, ATP6V1B1, ATP6V1B2, ATP6V1C1, ATP6V1C2, ATP6V1D, ATP6V1E1, ATP6V1E2, ATP6V1F, ATP6V1G1, ATP6V1G2, ATP6V1G3, ATP6V1H, BRAF, CAB39, CAB39L, CHUK, DDIT4, DEPDC5, DEPTOR, DVL1, DVL2, DVL3, EIF4B, EIF4E, EIF4E1B, EIF4E2, EIF4EBP1, FLCN, FNIP1, FNIP2, FZD1, FZD10, FZD2, FZD3, FZD4, FZD5, FZD6, FZD7, FZD8, FZD9, GRB10, GRB2, GSK3B, HRAS, IGF1, IGF1R, IKBKB, INS, INSR, IRS1, KRAS, LAMTOR1, LAMTOR2, LAMTOR3, LAMTOR4, LAMTOR5, LRP5, LRP6, MAP2K1, MAP2K2, MAPK1, MAPK3, MIOS, MLST8, MTOR, NPRL2, NPRL3, NRAS, PDPK1, PIK3CA, PIK3CB, PIK3CD, PIK3CG, PIK3R1, PIK3R2, PIK3R3, PIK3R5, PRKAA1, PRKAA2, PTEN, RAF1, RHEB, RICTOR, RNF152, RPS6, RPS6KA1, RPS6KA2, RPS6KA3, RPS6KA6, RPS6KB1, RPS6KB2, RPTOR, RRAGA, RRAGB, RRAGC, RRAGD, SEC13, SEH1L, SESN2, SKP2, SLC38A9, SOS1, SOS2, STK11, STRADA, STRADB, TBC1D7, TBC1D7-LOC100130357, TELO2, TNF, TNFRSF1A, TSC1, TSC2, TTI1, WDR24, WDR59, WNT1, WNT10A, WNT10B, WNT11, WNT16, WNT2, WNT2B, WNT3, WNT3A, WNT4, WNT5A, WNT5B, WNT6, WNT7A, WNT7B, WNT8A, WNT8B, WNT9A, WNT9B

Pathway: mTOR signaling pathway